Pathway: coenzyme A biosynthesis
Organism: Chlamydia felis (strain Fe/C-56) (Chlamydophila felis)

Class: Cofactor biosynthesis

Sub-pathway: CoA from (R)-pantothenate
Step 5 of 5: Dephospho-CoA kinase, gene coaE (CF0877), UniProt Q252Y9, EC 2.7.1.24
  3'-dephospho-CoA + ATP = ADP + CoA + H(+) [RHEA:18245]
  Location: Cytoplasm
  Evidence for the pathway: by sequence model
